Relations between molecules in a Homo sapiens pathway from NCI Pathway Interaction Database.
These relations were computed from reaction records, so a cited paper may support only one of the underlying steps.

- EGLN1 changes the state of HIF1A [PMID 11292861, 11292862, 11595184, 11598268, 12351678, 12615973 and 13 more].
- EGLN2 changes the state of HIF1A [PMID 11292861, 11292862, 11595184, 11598268, 12351678, 12615973 and 7 more].
- EGLN3 changes the state of HIF1A [PMID 11292861, 11292862, 11595184, 11598268, 12351678, 12615973 and 12 more].
- HIF1AN changes the state of HIF1A [PMID 11641274, 11823643, 12042299, 12080085, 12615973, 14701857 and 2 more].
- NAA10 changes the state of HIF1A [PMID 12464182].
- OS9 changes the state of HIF1A [PMID 11595184, 11598268, 15721254].
- Found in complexes with one another: CUL2, ELOB, ELOC, HIF1A, RBX1, VHL [PMID 9122164, 10535940, 11337588, 11739384, 12004076, 12609982 and 23 more].
- Found in complexes with one another: ELOB, ELOC, HIF1A, RACK1.
- Found in complexes with one another: ARNT, HIF1A [PMID 8663540, 14681455, 23033253, 27721191, 30429208].
- Found in complexes with one another: CDKN2A, HIF1A.
- Found in complexes with one another: COPS5, HIF1A.
- Found in complexes with one another: HIF1A, HSP90AA1.
- Found in complexes with one another: HIF1A, TP53.
- Found in complexes with one another: EGLN1, OS9 [PMID 15721254].
- Found in complexes with one another: EGLN2, OS9.
- Found in complexes with one another: EGLN3, OS9 [PMID 15721254].
- Found in complexes with one another: ARNT, HIF3A.

Genes (19): ARNT, CDKN2A, COPS5, CUL2, EGLN1, EGLN2, EGLN3, ELOB, ELOC, HIF1A, HIF1AN, HIF3A, HSP90AA1, NAA10, OS9, RACK1, RBX1, TP53, VHL

Pathway: Hypoxic and oxygen homeostasis regulation of HIF-1-alpha